ABHD2, abhydrolase domain containing 2 (Macaca mulatta)
=======================================================

Lipid-related gene in the LIPID MAPS Proteome Database (LMP013675). Gene ID 699258. UniProt F7BPV5.

Alternate names: abhydrolase domain-containing protein 2;
Map Location: chromosome:7
GO function: hydrolase activity (IEA)
GO process: negative regulation of cell migration (IEA); response to wounding (IEA)
Domains: AB-hydrolase YheT, putative; Alpha/Beta hydrolase fold; Alpha/beta hydrolase fold-1; Uncharacterised protein family UPF0017, hydrolase-like, conserved site